Escherichia coli str. B substr. BL21(DE3) (BioModels MODEL2408040002): Butanoate metabolism
Organism: Escherichia coli
12 reactions and 26 genes.
The model assigns no subsystems; reactions are grouped by the KEGG pathway of their KEGG reaction, so a group may be only a fragment of its pathway.

1. Malate decarboxylating oxidoreductase (decarboxylating), EC 1.1.1.83
   D-Malate + NAD+ -> CO2 + NADH + Pyruvate  (cytosol)
   Genes: dmlA
   Rhea 18365, 18366; KEGG R00215; MetaNetX MNXR101339

2. Acetolactate synthase, EC 2.2.1.6
   H+ + 2 Pyruvate -> (S)-2-Acetolactate + CO2  (cytosol)
   Genes: (ilvN and ilvB) or (ilvI and ilvH) or (ECD_03646 and ECD_03647)
   Rhea 25249, 25250; KEGG R00226; MetaNetX MNXR95271

3. Pyruvate formate lyase, EC 2.3.1.54
   CoA + Pyruvate -> Acetyl-CoA + Formate  (cytosol)
   Genes: (pflD and pflC) or (pflA and pflB) or (pflA and tdcE) or (pflB and pflA and grcA)
   Rhea 11844, 11845; KEGG R00212; MetaNetX MNXR102514

4. Acetyl-CoA C-acetyltransferase, EC 2.3.1.9
   2 Acetyl-CoA <-> Acetoacetyl-CoA + CoA  (cytosol)
   Genes: fadI or atoB or fadA
   Rhea 21036, 21037; KEGG R00238; MetaNetX MNXR95194

5. 3-hydroxyacyl-CoA dehydrogenase (acetoacetyl-CoA), EC 1.1.1.35
   Acetoacetyl-CoA + H+ + NADH <-> (S)-3-Hydroxybutanoyl-CoA + NAD+  (cytosol)
   Genes: fadB or fadJ
   Rhea 30799, 30800; KEGG R01975; MetaNetX MNXR100541

6. 3-hydroxyacyl-CoA dehydratase (3-hydroxybutanoyl-CoA), EC 4.2.1.150, 4.2.1.17, 4.2.1.55
   (S)-3-Hydroxybutanoyl-CoA <-> Crotonoyl-CoA + H2O  (cytosol)
   Genes: fadJ or fadB
   Rhea 26558, 26559; KEGG R03026; MetaNetX MNXR97883

7. Acyl-CoA dehydrogenase (butanoyl-CoA), EC 1.3.3.6, 1.3.8.1, 1.3.8.7, 1.3.99.-, 1.3.99.3
   Butanoyl-CoA + FAD -> Crotonoyl-CoA + FADH2  (cytosol)
   Genes: fadE
   Rhea 24004, 24005; KEGG R01175; MetaNetX MNXR95302

8. 4-aminobutyrate transaminase, EC 2.6.1.19
   4-Aminobutanoate + 2-Oxoglutarate -> L-Glutamate + Succinic semialdehyde  (cytosol)
   Genes: gabT or puuE
   Rhea 23352, 23353; KEGG R01648; MetaNetX MNXR95186

9. Glutamate Decarboxylase, EC 4.1.1.15
   L-Glutamate + H+ -> 4-Aminobutanoate + CO2  (cytosol)
   Genes: gadA or gadB
   Rhea 17785, 17786; KEGG R00261; MetaNetX MNXR95942

10. Succinate-semialdehyde dehydrogenase (NAD), EC 1.2.1.16, 1.2.1.24
   H2O + NAD+ + Succinic semialdehyde -> 2 H+ + NADH + Succinate  (cytosol)
   Genes: sad
   Rhea 13217, 13218; KEGG R00713; MetaNetX MNXR104540

11. Succinate-semialdehyde dehydrogenase (NADP), EC 1.2.1.16, 1.2.1.79
   H2O + NADP+ + Succinic semialdehyde -> 2 H+ + NADPH + Succinate  (cytosol)
   Genes: sad or gabD
   Rhea 13213, 13214; KEGG R00714; MetaNetX MNXR104541

12. Gamma-hydroxybutyrate dehydrogenase (NADH), EC 1.1.1.61
   H+ + NADH + Succinic semialdehyde <-> Gamma-hydroxybutyrate + NAD+  (cytosol)
   Genes: yihU
   Rhea 23948, 23949; KEGG R01644; MetaNetX MNXR100140

Genes: ilvN, ilvB, ilvI, ilvH, ECD_03646, ECD_03647, pflD, pflC, pflA, pflB, tdcE, grcA, gabT, puuE, sad, fadJ, fadB, gadA, gadB, gabD, dmlA, fadI, atoB, fadA, yihU, fadE